Aminocaproic Acid Action Pathway
Source: PathBank, through Pathway Commons. Organism: Homo sapiens.
Pathway Commons derived these pairs by rule from the database's reactions. Any PMIDs belong to those reactions, and may not test the pair.

Relations between its molecules:
Each of F13A1, F13B changes the state of FGA, FGB, FGG.
vitamin K epoxide is consumed under control of GGCX; VKORC1 [PMID 23928358, 29581108].
vitamin K epoxide is used to produce phylloquinone.
Each of GGCX, VKORC1 controls production of phylloquinone.
Found in complexes with one another: FGA, FGB, FGG [PMID 19296670].
Found in complexes with one another: F13A1, F13B [PMID 12524220, 14681455, 27363989].
Found in complexes with one another: F3, F7 [PMID 7662667, 12787023].
Found in complexes with one another: F8, F9.

Genes (11): F13A1, F13B, F3, F7, F8, F9, FGA, FGB, FGG, GGCX, VKORC1
Small molecules (2): phylloquinone; vitamin K epoxide